Natural products upregulating TGF‐B pathway in treatment of leukemia
Transforming Growth Factor‐β Pathway: Biological Functions and Therapeutic Targets. Reham Hassan Mekky, et al. MedComm (2020). 2025 Jul;6(7). PMC12205216, F3

Natural products upregulating TGF‐β pathway in treatment of leukemia. This schematic represents the modulation of TGF‐β signaling by natural compounds in specific forms of leukemia, including acute myeloid leukemia with myelodysplasia‐related changes, chronic lymphocytic leukemia, acute promyelocytic leukemia (NB4), and leukemic mouse model. Natural ingredients such as green tea extract (GTE), halofuginone (HF), and ethanolic olive leaf extract (EOLE) are shown to downregulate TGF‐β signaling. The canonical TGF‐β signaling pathway involves the phosphorylation of Smad2/3, which then forms a complex with Smad4 and translocates to the nucleus to influence gene expression. Key impacts of these natural compounds include inhibition of immune surveillance genes (e.g., reduced NK cells and IFN‐γ, increased TNF‐α and Treg cells), inhibition of apoptotic‐trigger genes (granzyme, perforin), and activation of angiogenesis genes (VEGF). This diagram highlights the intricate roles of GTE, HF, and EOLE in modulating TGF‐β signaling and their potential therapeutic effects in leukemia. EOLE, ethanolic olive leaf extract; GTE, green tea extract; HF, halofuginone; IFN‐γ, interferon‐gamma; NK, natural killer; ROS, reactive oxygen species; Smad, mothers against decapentaplegic homolog; TGF‐β, transforming growth factor‐beta; TNF‐α, tumor necrosis factor‐alpha; Treg cells, regulatory T cells; VEGF, vascular endothelial growth factor

Automatic matches of the figure's words to Homo sapiens gene names (unchecked): SMAD2, SMAD3, SMAD4
